Organism: Saccharomyces cerevisiae S288C
Source: YHTP2008, clusters from affinity purification and mass spectrometry

Subunits:
- CAF130
- CAF40
- CCR4
- CDC39
- MOT2
- POP2
- YJR011C

Related known complex: CCR4 complex; NOT complex;

Complex: High-throughput cluster 50